Reaction catalysed:
- Endohydrolysis of RNA in RNA/DNA hybrids. Three different cleavage modes: 1. sequence-specific internal cleavage of RNA. Human immunodeficiency virus type 1 and Moloney murine leukemia virus enzymes prefer to cleave the RNA strand one nucleotide away from the RNA-DNA junction. 2. RNA 5'-end directed cleavage 13-19 nucleotides from the RNA end. 3. DNA 3'-end directed cleavage 15-20 nucleotides away from the primer terminus
Cofactors recorded on its proteins: Mg(2+) (61)

Swiss-Prot proteins (71 in 71 organisms):
- Bovine immunodeficiency virus (strain R29) (BIV) (Bovine immunodeficiency-like virus): gag-pol (P19560)
- Caprine arthritis encephalitis virus (strain Cork) (CAEV-Co): pol (P33459)
- Equine infectious anemia virus (isolate 1369) (EIAV): pol (P11204)
- Equine infectious anemia virus (isolate CL22) (EIAV): pol (P32542)
- Equine infectious anemia virus (strain Wyoming) (EIAV): pol (P03371)
- Feline immunodeficiency virus (isolate Petaluma) (FIV): pol (P16088)
- Feline immunodeficiency virus (isolate TM2) (FIV): pol (P31822)
- Feline immunodeficiency virus (strain San Diego) (FIV): pol (P19028)
- Human immunodeficiency virus type 1 group M subtype A (isolate MAL) (HIV-1): gag-pol (P04588)
- Human immunodeficiency virus type 1 group M subtype A (isolate U455) (HIV-1): gag-pol (P24740)
- Human immunodeficiency virus type 1 group M subtype B (isolate ARV2/SF2) (HIV-1): gag-pol (P03369)
- Human immunodeficiency virus type 1 group M subtype B (isolate BH10) (HIV-1): gag-pol (P03366)
- Human immunodeficiency virus type 1 group M subtype B (isolate BH5) (HIV-1): gag-pol (P04587)
- Human immunodeficiency virus type 1 group M subtype B (isolate BRU/LAI) (HIV-1): gag-pol (P03367)
- Human immunodeficiency virus type 1 group M subtype B (isolate HXB2) (HIV-1): gag-pol (P04585)
- Human immunodeficiency virus type 1 group M subtype B (isolate JRCSF) (HIV-1): gag-pol (P20875)
- Human immunodeficiency virus type 1 group M subtype B (isolate LW123) (HIV-1): gag-pol (P0C6F2)
- Human immunodeficiency virus type 1 group M subtype B (isolate MN) (HIV-1): gag-pol (P05961)
- Human immunodeficiency virus type 1 group M subtype B (isolate NY5) (HIV-1): gag-pol (P12497)
- Human immunodeficiency virus type 1 group M subtype B (isolate OYI) (HIV-1): gag-pol (P20892)
- Human immunodeficiency virus type 1 group M subtype B (isolate RF/HAT3) (HIV-1): gag-pol (P05959)
- Human immunodeficiency virus type 1 group M subtype B (isolate YU-2) (HIV-1): gag-pol (P35963)
- Human immunodeficiency virus type 1 group M subtype B (strain 89.6) (HIV-1): gag-pol (Q73368)
- Human immunodeficiency virus type 1 group M subtype C (isolate 92BR025) (HIV-1): gag-pol (O12158)
- Human immunodeficiency virus type 1 group M subtype C (isolate ETH2220) (HIV-1): gag-pol (Q75002)
- Human immunodeficiency virus type 1 group M subtype D (isolate ELI) (HIV-1): gag-pol (P04589)
- Human immunodeficiency virus type 1 group M subtype D (isolate NDK) (HIV-1): gag-pol (P18802)
- Human immunodeficiency virus type 1 group M subtype D (isolate Z2/CDC-Z34) (HIV-1): gag-pol (P12499)
- Human immunodeficiency virus type 1 group M subtype F1 (isolate 93BR020) (HIV-1): gag-pol (O89290)
- Human immunodeficiency virus type 1 group M subtype F1 (isolate VI850) (HIV-1): gag-pol (Q9QSR3)
- Human immunodeficiency virus type 1 group M subtype F2 (isolate MP255) (HIV-1): gag-pol (Q9QBZ5)
- Human immunodeficiency virus type 1 group M subtype F2 (isolate MP257) (HIV-1): gag-pol (Q9QBZ1)
- Human immunodeficiency virus type 1 group M subtype G (isolate 92NG083) (HIV-1): gag-pol (O41798)
- Human immunodeficiency virus type 1 group M subtype G (isolate SE6165) (HIV-1): gag-pol (O89940)
- Human immunodeficiency virus type 1 group M subtype H (isolate 90CF056) (HIV-1): gag-pol (O93215)
- Human immunodeficiency virus type 1 group M subtype H (isolate VI991) (HIV-1): gag-pol (Q9Q720)
- Human immunodeficiency virus type 1 group M subtype J (isolate SE9173) (HIV-1): gag-pol (Q9WC63)
- Human immunodeficiency virus type 1 group M subtype J (isolate SE9280) (HIV-1): gag-pol (Q9WC54)
- Human immunodeficiency virus type 1 group M subtype K (isolate 96CM-MP535) (HIV-1): gag-pol (Q9QBY3)
- Human immunodeficiency virus type 1 group M subtype K (isolate 97ZR-EQTB11) (HIV-1): gag-pol (Q9QBZ9)
- Human immunodeficiency virus type 1 group N (isolate YBF106) (HIV-1): gag-pol (Q9IDV9)
- Human immunodeficiency virus type 1 group N (isolate YBF30) (HIV-1): gag-pol (O91080)
- Human immunodeficiency virus type 1 group O (isolate ANT70) (HIV-1): gag-pol (Q77373)
- Human immunodeficiency virus type 1 group O (isolate MVP5180) (HIV-1): gag-pol (Q79666)
- Human immunodeficiency virus type 2 subtype A (isolate BEN) (HIV-2): gag-pol (P18096)
- Human immunodeficiency virus type 2 subtype A (isolate CAM2) (HIV-2): gag-pol (P24107)
- Human immunodeficiency virus type 2 subtype A (isolate D194) (HIV-2): gag-pol (P17757)
- Human immunodeficiency virus type 2 subtype A (isolate Ghana-1) (HIV-2): gag-pol (P18042)
- Human immunodeficiency virus type 2 subtype A (isolate KR) (HIV-2): gag-pol (Q74120)
- Human immunodeficiency virus type 2 subtype A (isolate NIH-Z) (HIV-2): gag-pol (P05962)
- Human immunodeficiency virus type 2 subtype A (isolate ROD) (HIV-2): gag-pol (P04584)
- Human immunodeficiency virus type 2 subtype A (isolate SBLISY) (HIV-2): gag-pol (P12451)
- Human immunodeficiency virus type 2 subtype A (isolate ST) (HIV-2): gag-pol (P20876)
- Human immunodeficiency virus type 2 subtype B (isolate D205) (HIV-2): gag-pol (P15833)
- Human immunodeficiency virus type 2 subtype B (isolate EHO) (HIV-2): gag-pol (Q89928)
- Human immunodeficiency virus type 2 subtype B (isolate UC1) (HIV-2): gag-pol (Q76634)
- Jembrana disease virus (JDV): gag-pol (Q82851)
- Ovine maedi visna related virus (strain South Africa) (SA-OMVV) (Ovine lentivirus): pol (P16901)
- Simian immunodeficiency virus (isolate CPZ GAB1) (SIV-cpz) (Chimpanzee immunodeficiency virus): gag-pol (P17283)
- Simian immunodeficiency virus (isolate EK505) (SIV-cpz) (Chimpanzee immunodeficiency virus): gag-pol (Q1A249)
- Simian immunodeficiency virus (isolate F236/smH4) (SIV-sm) (Simian immunodeficiency virus sooty mangabey monkey): gag-pol (P12502)
- Simian immunodeficiency virus (isolate GB1) (SIV-mnd) (Simian immunodeficiency virus mandrill): gag-pol (P22382)
- Simian immunodeficiency virus (isolate MB66) (SIV-cpz) (Chimpanzee immunodeficiency virus): gag-pol (Q1A267)
- Simian immunodeficiency virus (isolate Mm142-83) (SIV-mac) (Simian immunodeficiency virus rhesus monkey): gag-pol (P05896)
- Simian immunodeficiency virus (isolate Mm251) (SIV-mac) (Simian immunodeficiency virus rhesus monkey): gag-pol (P05897)
- Simian immunodeficiency virus (isolate PBj14/BCL-3) (SIV-sm) (Simian immunodeficiency virus sooty mangabey monkey): gag-pol (P19505)
- Simian immunodeficiency virus (isolate TAN1) (SIV-cpz) (Chimpanzee immunodeficiency virus): gag-pol (Q8AII1)
- Simian immunodeficiency virus agm.grivet (isolate AGM gr-1) (SIV-agm.gri) (Simian immunodeficiency virus African green monkey grivet): gag-pol (Q02836)
- Simian immunodeficiency virus agm.vervet (isolate AGM TYO-1) (SIV-agm.ver) (Simian immunodeficiency virus African green monkey vervet): gag-pol (P05895)
- Simian immunodeficiency virus agm.vervet (isolate AGM155) (SIV-agm.ver) (Simian immunodeficiency virus African green monkey vervet): gag-pol (P27973)
- Simian immunodeficiency virus agm.vervet (isolate AGM3) (SIV-agm.ver) (Simian immunodeficiency virus African green monkey vervet): gag-pol (P27980)

This is EC 3.1.26.13, retroviral ribonuclease H.
Class: Hydrolases (EC 3.-.-.-) > Acting on ester bonds (EC 3.1.-.-) > Endoribonucleases producing 5'-phosphomonoesters (EC 3.1.26.-)
Comments:
- Retroviral reverse transcriptase is a multifunctional enzyme responsible for viral replication.
- To perform this task the enzyme combines two distinct activities.
- The polymerase domain (EC 2.7.7.49) occupies the N-terminal two-thirds of the reverse transcriptase whereas the ribonuclease H domain comprises the C-terminal remaining one-third.
- The RNase H domain of Moloney murine leukemia virus and Human immunodeficiency virus display two metal binding sites.
